Organism: Streptococcus dysgalactiae subsp. equisimilis (Streptococcus equisimilis)

Sub-pathway: pyruvate from D-glyceraldehyde 3-phosphate
Step 1 of 5: Glyceraldehyde-3-phosphate dehydrogenase, gene gap, UniProt Q59906, EC 1.2.1.12
  D-glyceraldehyde 3-phosphate + phosphate + NAD(+) = (2R)-3-phospho-glyceroyl phosphate + NADH + H(+) [RHEA:10300]
  Location: Cytoplasm
  Function: Catalyzes the oxidative phosphorylation of glyceraldehyde 3-phosphate (G3P) to 1,3-bisphosphoglycerate (BPG) using the cofactor NAD. The first reaction step involves the formation of a hemiacetal intermediate between G3P and a cysteine residue, and this hemiacetal intermediate is then oxidized to a thioester, with concomitant reduction of NAD to NADH. The reduced NADH is then exchanged with the second NAD, and the thioester is attacked by a nucleophilic inorganic phosphate to produce BPG.
  Evidence for the pathway: curator inference

Pathway: glycolysis (carbohydrate degradation) in Streptococcus dysgalactiae subsp. equisimilis (Streptococcus equisimilis).
